MNXR112366: N-acetylphosphinothricin amidohydrolase

Reaction: acetate + L-phosphinothricin = N-acetyl-L-phosphinothricin + H2O
Mass and charge balanced.
Compounds:
- acetate (MNXM26; chebi:30089), C2H3O2, charge -1, SMILES CC(=O)[O-]
- L-phosphinothricin (MNXM734991; chebi:142859), C5H11NO4P, charge -1, SMILES CP(=O)([O-])CC[C@H]([NH3+])C(=O)[O-]
- N-acetyl-L-phosphinothricin (MNXM2844; chebi:90940), C7H12NO5P, charge -2, SMILES CC(=O)N[C@@H](CCP(C)(=O)[O-])C(=O)[O-]
- H2O (WATER; mnx:WATER), H2O, charge 0, SMILES [H]O[H]

The same reaction in each source database:
- KEGG R08874 (N-acetylphosphinothricin amidohydrolase): N-Acetylphosphinothricin + H2O <=> L-Phosphinothricin + Acetate
- ModelSEED rxn14310 (N-acetylphosphinothricin amidohydrolase; R08874): H2O + N-Acetylphinothricin = Acetate + Phosphinothricin
- ModelSEED rxn15831 (N-acetylphosphinothricin amidohydrolase; R08874): H2O + N-Acetylphinothricin = Acetate + L-2-Amino-4-(hydroxymethylphosphinyl)butanoate
